Design and application of oncolytic HSV vectors for glioblastoma therapy
Design and application of oncolytic HSV vectors for glioblastoma therapy. Paola Grandi, et al. Expert Rev Neurother. ;9(4):505-517. PMC3219506, F2

The schematic depicts the PKR pathway that is initiated following virus infection. Expression of PKR is activated by the interferon signaling pathway that is initiated upon viral infection. PKR activation (phosphorylation) is induced in response to dsRNA that is produced in virally infected cells. Active PKR phosphorylates eIF2α and thereby inhibits protein synthesis and blocks the production of viral proteins. PKR also activates the transcription factor NF-κB and induces an antiviral immune response. In order to counteract this pathway, γ34.5 retargets protein phosphatase-1α to induce dephosphorylation of eIF2α. US11 (if present with immediate-early gene kinetics) is able to inhibit PKR by a different mechanism, and the multifunctional ICP0 protein is also thought to play a role in inactivation of the interferon and PKR pathways. Activation of the Ras signaling pathway inhibits PKR activity and complements for the lack of γ34.5 (this example illustrates Ras activation after binding of EGF to its receptor).HSV: Herpes simplex virus; NF: Nuclear factor; PKR: RNA-dependent protein kinase.
